Curated chemical-gene interactions, Comparative Toxicogenomics Database
Organism: Homo sapiens

The compound results in increased expression of mRNA:
- ATF3, CXCL8, DNAJB4, GCLM (PMID 27965148)

Compound: alpha-damascone (MeSH C496116)
